Gene expression by FOXO ( Insulin receptor signaling )

Organism: Homo sapiens
Source: INOH (Pathway Commons 12) MI0033596

Evidence (PubMed): 16847462

Steps in order:

Step 1. Binding
FOXO [nucleus] + FOXO target gene [chromatin] → FOXO:FOXO target gene [nucleus]
Where:
  FOXO: family of Homo sapiens FOXO6, FOXO1, FOXO4, FOXO3; Caenorhabditis elegans daf-16; Drosophila melanogaster foxo
  FOXO target gene = complex of coding region (IMR_0100839) (DNA), TF_binding_site (IGS_0000056) (DNA)
  FOXO:FOXO target gene = complex of FOXO, FOXO target gene
Evidence (PubMed): 16847462
Leads to: step 2

Step 2. Transcription
Template: coding region (IMR_0100839) (DNA) [chromatin]
Product: mRNA (IGS_0000040) [nucleus]
Evidence (PubMed): 16847462

Participating genes (7): FOXO1, FOXO3, FOXO4, FOXO6, IGS_0000040, IGS_0000056, IMR_0100839
Drosophila melanogaster genes: foxo
Caenorhabditis elegans genes: daf-16